MNXR94867: Guanosine 3 phsophate transport inout via proton symport

Reaction: PMF (MNXM01) [side 1] + 3'-GMP (MNXM2183) [side 1] = PMF (MNXM01) [side 2] + 3'-GMP (MNXM2183) [side 2]
Mass and charge balanced. Transport between compartments.

The same reaction in each source database:
- BiGG 3GMPt6 (Guanosine 3 phsophate transport inout via proton symport): H+ [cytosol] + Guanosine 3  phosphate C10H12N5O8P [cytosol] = Guanosine 3  phosphate C10H12N5O8P [extracellular] + H+ [extracellular]
- ModelSEED rxn05478 (Guanosine 3'-phsophate transport in/out via proton symport; 3GMPt6): H+ [outside] + Gp [outside] = H+ [inside] + Gp [inside]
